Category: Retinol metabolism
Organism: Homo sapiens
Source: KEGG-PC, pathway

Members (18):
1. ALDH1A1, AWAT2, BCO1, CYP1A1, CYP1A2, CYP26C1, CYP2A13, CYP3A43, CYP4A22, D5KJA2, LRAT, PNPLA4, Q5DT02, Q6IRT1, RDH11, RETSAT, RPE65, SDR16C5